Organism: Lactococcus lactis subsp. cremoris (strain MG1363)

Member: Phosphate acyltransferase, gene plsX (llmg_0083), UniProt A2RHF3, EC 2.3.1.274
  a fatty acyl-[ACP] + phosphate = an acyl phosphate + holo-[ACP] [RHEA:42292]
  Location: Cytoplasm
  Function: Catalyzes the reversible formation of acyl-phosphate (acyl-PO(4)) from acyl-[acyl-carrier-protein] (acyl-ACP). This enzyme utilizes acyl-ACP as fatty acyl donor, but not acyl-CoA.
  Evidence for the pathway: by sequence model
Member: Glycerol-3-phosphate acyltransferase, gene plsY (llmg_1540), UniProt A2RLE8, EC 2.3.1.275
  an acyl phosphate + sn-glycerol 3-phosphate = a 1-acyl-sn-glycero-3-phosphate + phosphate [RHEA:34075]
  Location: Cell membrane; Multi-pass membrane protein
  Evidence for the pathway: by sequence model

Pathway: phospholipid metabolism (lipid metabolism) in Lactococcus lactis subsp. cremoris (strain MG1363).
